PhsR regulon
Shewanella sp MR-4, RegPrecise 3

Biological process: Thiosulfate reduction
Effector: Thiosulfate
Regulator family: LuxR
Regulator locus tag: Shewmr4_3517
Regulog: PhsR - Shewanellaceae
Regulator type: Transcription factor
Regulation mode: activator
Size: 3 genes in 1 operons
Method: comparative genomics reconstruction; positions are relative to the first gene's start codon

Regulated operons:
Operon phsA-phsB-phsC
  Site: TGCCATGTGGTTTACCACAATATC at -204 (score 6.4)
  phsA (Shewmr4_3444): Thiosulfate reductase precursor (EC 1.-.-.-)
  phsB (Shewmr4_3443): Thiosulfate reductase electron transport protein phsB
  phsC (Shewmr4_3442): Thiosulfate reductase cytochrome B subunit
